Organism: Brucella suis biovar 1 (strain 1330)

Member: Ureidoglycolate lyase, gene allA (BR0507), UniProt P59284, EC 4.3.2.3
  (S)-ureidoglycolate = urea + glyoxylate [RHEA:11304]
  Cofactors: Ni(2+)
  Function: Catalyzes the catabolism of the allantoin degradation intermediate (S)-ureidoglycolate, generating urea and glyoxylate. Involved in the utilization of allantoin as nitrogen source.
  Evidence for the pathway: by sequence model

Pathway: (S)-allantoin degradation (nitrogen metabolism) in Brucella suis biovar 1 (strain 1330).
